SLC7A11 (Homo sapiens): relations recorded in Comparative Toxicogenomics Database
Gene-to-gene relations here were derived automatically, often by joining two papers through a shared chemical. They need not mean that one gene acts on the other.

SLC7A11 catalyses a step that precedes the step catalysed by KYAT1 [PMID 22093698].
SLC7A11 changes the state of ABCC1 [PMID 15579473, 15672542, 35234341]; ACTB [PMID 20043646, 35234341]; ACTN1 [PMID 20043646, 35234341]; ACTN4 [PMID 20043646, 35234341]; AGT [PMID 20977208, 26111765, 31144504, 35234341]; AKR1B1 [PMID 11306073, 35234341]; ALB [PMID 23791970, 35234341]; ALDH2 [PMID 22339434, 35234341]; ALDH3B1 [PMID 20699116, 35234341]; ALDOA [PMID 20043646, 35234341]; APOA1 [PMID 18778096, 35234341]; AS3MT [PMID 22955273, 25349987, 35234341]; ATF4 [PMID 24515801, 35234341]; ATP5F1A [PMID 19374891, 35234341]; BID [PMID 12432279, 16219905, 28070112, 35234341]; CA2 [PMID 20043646, 35234341]; CAP1 [PMID 20043646, 35234341]; CAPZB [PMID 20043646, 35234341]; CASP3 [PMID 12140745, 16322078, 17263905, 18594523, 21187080, 24036456 and 2 more]; CASP7 [PMID 24515801, 35234341]; CASP8 [PMID 17970047, 24515801, 28070112, 35234341]; CASP9 [PMID 17339365, 28070112]; CCL2 [PMID 10919993, 35234341]; CCL5 [PMID 10919993, 35234341]; CDK2 [PMID 26910110, 35234341].
SLC7A11 changes the state of CFL1 [PMID 20043646, 35234341]; CXCL8 [PMID 10919993, 20457211, 35234341]; CYP3A4 [PMID 18206979, 35234341]; DPYSL2 [PMID 19374891, 35234341]; DYNLT3 [PMID 20043646, 35234341]; ENO1 [PMID 19374891, 35234341]; FADD [PMID 17970047, 28070112]; FAS [PMID 17970047, 28070112]; GAPDH [PMID 21827172, 35234341]; GSTA1 [PMID 12147362, 35234341]; GSTA3 [PMID 15454730, 15595823, 35234341]; GSTA4 [PMID 15829614, 35234341]; GSTM1 [PMID 22085405, 35234341]; GSTP1 [PMID 9463521, 18232660, 35234341]; GSTZ1 [PMID 9396740, 11327815, 12852784, 15173170, 35234341]; HRAS [PMID 9345283, 35234341]; HSP90AA1 [PMID 18232660, 35234341]; HSPA1A [PMID 18232660, 35234341]; HSPA1L [PMID 18232660, 35234341]; HSPA5 [PMID 18232660, 35234341]; HSPA9 [PMID 18232660, 35234341]; HSPD1 [PMID 18232660, 35234341]; IFNG [PMID 17079650, 18214930, 35234341]; IL10 [PMID 18214930, 35234341]; IL13 [PMID 17079650, 18214930, 35234341].
SLC7A11 changes the state of IL1B [PMID 19627980, 35234341]; IL4 [PMID 18214930, 35234341]; IL6 [PMID 17079650, 35234341]; INS [PMID 27920530, 28070112]; LRRC59 [PMID 20043646, 35234341]; MMP2 [PMID 14672615, 15147517, 35234341]; MMP9 [PMID 15147517, 17015178, 35234341]; NFKB1 [PMID 17640567, 35234341]; PARP1 [PMID 14660655, 16112521, 24036456, 24515801, 26887594, 35234341]; PDIA3 [PMID 18232660, 35234341]; PHGDH [PMID 20043646, 35234341]; PIN1 [PMID 23231502, 35234341]; PKM [PMID 27978618, 35234341]; PRDX1 [PMID 18232660, 35234341]; PTK2 [PMID 11488593, 12140745, 14660655, 16322078, 16337876, 17263905 and 11 more]; RELA [PMID 17640567, 35234341]; SAMHD1 [PMID 20043646, 35234341]; SCARB1 [PMID 22442701, 35234341]; SELENOP [PMID 28070112]; SERBP1 [PMID 20043646, 35234341]; SIRT1 [PMID 35234341]; SIRT3 [PMID 21449565, 35234341]; SOD1 [PMID 31162603, 35234341]; SOD2 [PMID 19374891, 35234341]; SRP9 [PMID 20043646, 35234341].
SLC7A11 changes the state of TLR4 [PMID 19627980, 35234341]; TNF [PMID 17079650, 35234341]; TP53 [PMID 11050162, 12807757, 30658077, 35234341]; TPI1 [PMID 19374891, 35234341]; TUBA1B [PMID 20043646, 35234341]; VDAC2 [PMID 20043646, 35234341]; VIM [PMID 20043646, 35234341].
SLC7A11 controls expression of GPX4 [PMID 37088170].
SLC7A11 controls production of 4-hydroxynon-2-enal [PMID 35234341]; glutathione [PMID 35234341]; malonaldehyde [PMID 35234341].
SLC7A11 has its expression controlled by ATF3 [PMID 37268198]; CYP1B1 [PMID 37993079]; CYP2E1 [PMID 33017621]; FXN [PMID 33017621]; GJA1 [PMID 34785303]; NCOA4 [PMID 36843388]; NFE2L2 [PMID 10821856, 12235164, 22667998, 25002527, 28985506, 31597407 and 5 more]; NOG [PMID 27188386]; RGS2 [PMID 34170685]; SIRT1 [PMID 37354967]; TGFB1 [PMID 30165855]; TP53 [PMID 37088170].
SLC7A11 has its state changed by AQP7 [PMID 11972053, 32406909]; AQP9 [PMID 11972053, 19341753, 32406909]; AS3MT [PMID 28537708, 32406909]; CTSL [PMID 23968587, 32406909]; GSTO1 [PMID 16930657, 32406909]; PNP [PMID 12928150, 19248796, 32406909]; SLCO1B1 [PMID 16479312, 32406909].
SLC7A11 is affected by (-)-demecolcine [PMID 23649840]; (1->3)-beta-D-glucan [PMID 17200146]; (R,R,R)-alpha-tocopherol [PMID 24530478]; 1,3-benzothiazole-2-thiol [PMID 24211530]; 1,3-dichloropropan-2-ol [PMID 35870111]; 1-nitropyrene [PMID 37993079]; 1-phenyl-1-cyclopentanecarboxylic acid 2-[2-(diethylamino)ethoxy]ethyl ester [PMID 32816093]; 17alpha-ethynylestradiol [PMID 20170705, 23129252]; 17beta-estradiol [PMID 15159206, 16474171, 19167446, 20106945, 22574217, 26198647 and 4 more]; 2,2',4,4'-Tetrabromodiphenyl ether [PMID 19095052, 25305463, 31173147]; 2,3,7,8-tetrachlorodibenzodioxine [PMID 20106945, 21570461, 21632981, 22298810, 26159488, 32109520 and 1 more]; 2-(chloromethyl)pyridine [PMID 26198647]; 2-tert-butylhydroquinone [PMID 19183254, 37716422]; 3,3',4,4',5-pentachlorobiphenyl [PMID 19692669, 23146750]; 3,3',4,4'-tetrachlorobiphenyl [PMID 20638727]; 3,3',5,5'-tetrabromobisphenol A [PMID 25172293, 25424538, 33476716]; 3,3',5-triiodo-L-thyronine [PMID 32816093]; 3-methyl-3H-imidazo[4,5-f]quinolin-2-amine [PMID 26198647]; 4,4'-methylene-bis-(2-chloroaniline) [PMID 26198647]; 4,4'-sulfonyldiphenol [PMID 31601247]; 4-Carboxyphenylglycine [PMID 20007406]; 4-aminosalicylic acid [PMID 32816093]; 4-nitro-1,2-phenylenediamine [PMID 26198647]; 4-phenylbutyric acid [PMID 36700298]; 6alpha-methylprednisolone [PMID 19192274].
SLC7A11 is affected by 7beta-aminocephalosporanic acid [PMID 24211530]; 8-Br-cAMP [PMID 22079614]; Arsenic [PMID 25304211, 32603190]; Arsenic Trioxide [PMID 19128835, 23824090, 24356939, 25258189, 25424538, 26705709 and 1 more]; Augmentin [PMID 34767876]; Bisphenol B [PMID 32387340]; Copper [PMID 20971185, 30911355]; DDT [PMID 26198647]; Didecyldimethylammonium [PMID 32763356]; Enterolactone [PMID 19167446]; Ethyl acrylate [PMID 26198647]; FR900359 [PMID 37730182]; Indeno[1,2,3-cd]pyrene [PMID 32251684]; L-ascorbic acid [PMID 26198647]; MeIQx [PMID 20816883]; N(alpha)-methyl-L-tryptophan [PMID 31054353]; N-Nitrosopyrrolidine [PMID 32234424]; N-acetyl-L-cysteine [PMID 18723479]; N-methyl-4-phenylpyridinium [PMID 24810058, 28801915, 32870474]; N-nitrosodimethylamine [PMID 26198647]; Nonylphenol [PMID 15159206]; O-methyleugenol [PMID 32234424]; Resveratrol [PMID 37419272]; S-(1,2-dichlorovinyl)-L-cysteine [PMID 33725128, 35811015, 36576512]; Shikonin [PMID 37268198].
SLC7A11 is affected by Silver [PMID 26014281, 27131904, 28959546]; Trihexyphenidyl [PMID 32816093]; Vincristine [PMID 23649840]; Zinc deficiency [PMID 18593933]; [6]-Shogaol [PMID 36341865]; acetylsalicylic acid [PMID 32816093]; acrolein [PMID 24211530, 32699268]; acrylamide [PMID 23287710, 28959563, 32763439]; actinomycin D [PMID 31226288]; acyclovir [PMID 32816093]; aflatoxin B1 [PMID 19770486, 20106945, 21632981, 22100608, 23630614, 25378103 and 2 more]; all-trans-retinoic acid [PMID 21934132, 23724009]; alpha phellandrene [PMID 25075043]; alpha-pinene [PMID 32699268]; alpidem [PMID 32816093]; amikacin [PMID 32816093]; amiodarone [PMID 36586010]; ammonium hexachloroplatinate [PMID 24211530]; ampicillin [PMID 21632981, 26198647]; arachidonic acid [PMID 16704987]; aristolochic acid A [PMID 33212167]; arsenite(3-) [PMID 32406909]; azaspiracid [PMID 28939011]; azathioprine [PMID 19192274, 22623647, 26198647]; baicalein [PMID 37354967].
SLC7A11 is affected by belinostat [PMID 27188386]; benzene [PMID 20359517, 21843810]; benzidine [PMID 26198647]; benzo[a]pyrene [PMID 19770486, 20064835, 20106945, 21569818, 21632981, 21714911 and 7 more]; benzo[a]pyrene diol epoxide I [PMID 19150397, 20018196, 36450496]; beryllium sulfate [PMID 36843388]; bicalutamide [PMID 15638997]; bilirubin IXalpha [PMID 22216172]; biperiden [PMID 32816093]; bis(2-ethylhexyl) phthalate [PMID 31163220, 34863575]; bisphenol A [PMID 16474171, 20170705, 20678512, 25181051, 26982218, 27685785 and 6 more]; bromfenac [PMID 32816093]; butanal [PMID 26079696]; cadmium atom [PMID 21172416, 23369406, 24376830, 29741670, 35301059]; cadmium dichloride [PMID 25596134]; cannabidiol [PMID 21542829, 30742662, 31518892]; carbamazepine [PMID 25979313]; celastrol [PMID 17010675]; celecoxib [PMID 33785417]; chelator [PMID 30911355]; chloroacetaldehyde [PMID 25596134]; chloropicrin [PMID 24211530]; chloroquine [PMID 36700298]; chlorpyrifos [PMID 25424538]; cinnamaldehyde [PMID 17178418, 24211530, 30806763].
SLC7A11 is affected by cisplatin [PMID 21151649, 26198647, 27594783, 30871063, 33785417, 34302894 and 1 more]; clavulanic acid [PMID 32816093, 34767876]; cobalt dichloride [PMID 22941251, 24356939, 24386269]; copper(II) sulfate [PMID 19549813, 20599845]; coumaphos [PMID 26198647]; coumestrol [PMID 19167446]; crocidolite asbestos [PMID 25757056]; curcumin [PMID 17999991, 19183254]; cyclophosphamide [PMID 23824090, 24356939]; cyclosporin A [PMID 19159671, 19770486, 20106945, 21632981, 22147139, 25562108 and 4 more]; cypermethrin [PMID 25424538]; deoxynivalenol [PMID 31863870, 37419272]; desferrioxamine B [PMID 32816093, 36450496, 36843388]; diazinon [PMID 24356939, 26198647]; dichloromethane [PMID 20359517]; diclofenac [PMID 19192274, 32816093, 33785417, 35537566]; diethyl maleate [PMID 12235164, 33545341]; diethylstilbestrol [PMID 15159206, 26198647]; dimethyl fumarate [PMID 35870111]; dimethylarsinous acid [PMID 23487506]; dioxygen [PMID 25596134, 26516004, 35883890]; diphenhydramine [PMID 32816093]; diquat [PMID 21172416]; disodium selenite [PMID 24383545]; diuron [PMID 35967413].
SLC7A11 is affected by dorsomorphin [PMID 27188386]; doxorubicin [PMID 29803840, 35667395]; elesclomol [PMID 18723479]; endosulfan [PMID 26159488]; enniatin [PMID 30227181, 31100301, 36016515]; entacapone [PMID 32816093]; entinostat [PMID 26272509, 27188386]; epichlorohydrin [PMID 24211530]; erastin [PMID 34785303, 37075931]; eriodictyol [PMID 37020356]; estriol [PMID 15159206]; estrone [PMID 15159206]; ethambutol [PMID 32816093]; ethyl methanesulfonate [PMID 23649840]; ethylbenzene [PMID 20359517]; eugenol [PMID 26198647, 30806763]; farnesol [PMID 30806763]; ferrostatin-1 [PMID 36450496, 37993079]; fexofenadine [PMID 32816093]; fludrocortisone [PMID 32816093]; fluoxetine [PMID 24356939]; flutamide [PMID 32816093]; formaldehyde [PMID 20884683, 23649840]; gedunin [PMID 17010675]; genistein [PMID 16474171, 32186404].
SLC7A11 is affected by hexachlorocyclohexane [PMID 24356939, 26198647]; hexamethylene diisocyanate [PMID 24211530]; hydrogen peroxide [PMID 12414654, 18951874, 23410634]; hydrogen sulfide [PMID 36843388]; hydroquinone [PMID 31256213]; ibuprofen [PMID 25596134]; indoline [PMID 35870111]; indometacin [PMID 17401462, 36868495]; isoprenaline [PMID 32816093]; ketoconazole [PMID 32816093]; lead diacetate [PMID 22839698, 25270620, 27562236]; lead(0) [PMID 37386098]; leflunomide [PMID 28988120]; levofloxacin [PMID 32816093]; lipopolysaccharide [PMID 25890327, 35811015]; lumiracoxib [PMID 32816093]; mebendazole [PMID 32816093]; menadione [PMID 12414654, 23410634]; mercury dibromide [PMID 26272509, 27188386]; methotrexate [PMID 19192274]; methylarsonous acid [PMID 23487506, 23876855]; methylisothiazolinone [PMID 30806763]; methylmercury chloride [PMID 23179753, 26272509, 27188386, 28001369, 32061141, 32870474]; methylmercury compound [PMID 18815141, 21351162, 22129749]; mitomycin C [PMID 26198647].
SLC7A11 is affected by mono(2-ethylhexyl) phthalate [PMID 24356939, 34863575, 36695872]; motexafin gadolinium [PMID 16357179]; mycophenolic acid [PMID 24356939]; naphthalene-1,2-diol [PMID 25807370]; naphthoquinone [PMID 23811387]; nevirapine [PMID 32816093]; nickel atom [PMID 24768652, 25583101]; nickel dichloride [PMID 17312168]; nickel sulfate [PMID 22714537]; o-xylene [PMID 20359517]; ochratoxin A [PMID 23824090]; oseltamivir [PMID 32816093]; ozone [PMID 17095637, 28652203, 32699268]; p-anisidine [PMID 26198647]; p-chloromercuribenzoic acid [PMID 26272509, 27188386]; panobinostat [PMID 26272509, 27188386]; para-Cresidine [PMID 26198647]; paracetamol [PMID 17562736, 21420995, 25458485, 29067470, 30723492, 32479839 and 1 more]; paraquat [PMID 23085521, 24530478, 32680482, 34097952, 37507096]; patulin [PMID 35772596]; penbutolol [PMID 32816093]; perfluorononanoic acid [PMID 32588087]; perfluorooctane-1-sulfonic acid [PMID 32588087, 36864359]; perfluorooctanoic acid [PMID 32588087, 36326898, 36864359, 37302725]; phenobarbital [PMID 19084549, 19482888].
SLC7A11 is affected by phenol [PMID 26198647]; phenylmercury acetate [PMID 26272509, 27188386]; phorbol 13-acetate 12-myristate [PMID 17200146, 26198647]; pinostrobin [PMID 37777166]; pioglitazone [PMID 32816093]; piroxicam [PMID 19192274]; polychlorobiphenyl [PMID 16474171]; polymyxin B2 [PMID 37088170, 37354967]; potassium bromate [PMID 30559759]; prednisolone [PMID 19192274, 24356939]; procyclidine [PMID 32816093]; progesterone [PMID 18037150]; prothioconazole [PMID 35048155]; protriptyline [PMID 32816093]; quercetin [PMID 21632981, 26198647]; raloxifene hydrochloride [PMID 16497877]; resorcinol [PMID 22623647, 26198647]; sodium arsenite [PMID 20886546, 21281968, 23876855, 25493608, 25879800, 28589171 and 4 more]; sodium aurothiomalate [PMID 19192274]; sodium dodecyl sulfate [PMID 30806763]; solasodine [PMID 37121296]; succimer [PMID 26378955]; sulfasalazine [PMID 19015640, 20007406]; sulforaphane [PMID 31838189, 34767876]; sunitinib [PMID 31533062].
SLC7A11 is affected by temozolomide [PMID 31758290]; tert-butyl hydroperoxide [PMID 12414654, 23410634]; tetrathiomolybdate(2-) [PMID 19323979]; thapsigargin [PMID 29453283]; thiazoles [PMID 35870111]; thiram [PMID 24211530]; tienilic acid [PMID 32816093]; tolcapone [PMID 32816093]; toluene [PMID 20359517, 28245982]; trazodone [PMID 32816093]; triacsin C [PMID 16704987]; trichloroethene [PMID 20359517, 33387578]; trichostatin A [PMID 24935251, 26272509, 27188386]; tris(2-butoxyethyl) phosphate [PMID 29024780]; troglitazone [PMID 32816093]; tunicamycin [PMID 17127020, 29453283, 33545341, 36586010]; urethane [PMID 28818685]; valproic acid [PMID 23179753, 24383497, 24896083, 24935251, 25979313, 26272509 and 4 more]; vanillin [PMID 17178418]; volatile organic compound [PMID 32699268]; vorinostat [PMID 26272509, 27188386]; zafirlukast [PMID 32816093]; zearalenone [PMID 25424538]; zinc acetate [PMID 16357179]; ziram [PMID 32870474].
SLC7A11 is in a complex with BECN1; BGN; G3BP1; OTUB1.